NDUFS3 (Homo sapiens): relations recorded in PathBank
The pairs below are inferred automatically from reactions and complexes. Any citations are for those, not for the pair itself.

NDUFS3 catalyses a step that follows the step catalysed by GAPDH; HSD17B3; HSD3B1; LDHA; MDH1; UGDH.
NDUFS3 catalyses a step that precedes the step catalysed by GAPDH; HSD17B3; HSD3B1; MDH1; NADK; UGDH.